Methanogenesis in Methanococcus maripaludis
Subsystem of Richards2016 - Genome-scale metabolic reconstruction of Methanococcus maripaludis (iMR539) (BioModels BIOMD0000001099), a genome-scale metabolic model of Methanococcus maripaludis. It holds 14 reactions and 100 genes.

1. Eha/Ehb
   Oxidizedferredoxin [cytosol] + 2 Na+ [extracellular] + H2 [cytosol] <=> 2 H+ [cytosol] + Reducedferredoxin [cytosol] + 2 Na+ [cytosol]
   Genes: (MMP1448 and MMP1449 and MMP1450 and MMP1451 and MMP1452 and MMP1453 and MMP1454 and MMP1455 and MMP1456 and MMP1457 and MMP1458 and MMP1459 and MMP1460 and MMP1461 and MMP1462 and MMP1463 and MMP1464 and MMP1465 and MMP1466 and MMP1467) or (MMP1621 and MMP1622 and MMP1623 and MMP1624 and MMP1625 and MMP1626 and MMP1627 and MMP1628 and MMP1629 and MMP1073 and MMP1074 and MMP1469 and MMP0400 and MMP1153)

2. Formylmethanofuran:(NAD) oxidoreductase (rxn11938[c0]), EC 1.2.99.5
   H2O + Oxidizedferredoxin + Formylmethanofuran <=> H+ + CO2 + Reducedferredoxin + Methanofuran  (cytosol)
   Genes: (MMP1244 and MMP1245 and MMP1246 and MMP1247 and MMP1248 and (MMP1249 or MMP0070)) or (MMP0508 and MMP0509 and MMP0510 and (MMP0511 or MMP0512))

3. Formylmethanofuran:5,6,7,8-tetrahydromethanopterin (rxn02431[c0]), EC 2.3.1.101
   Methanofuran + 5-Formyl-H4MPT <=> H+ + H4MPT + Formylmethanofuran  (cytosol)
   Genes: MMP1609

4. 5-Methyl-5,6,7,8-tetrahydromethanopterin:2-mercaptoethanesulfonate (rxn03020[c0]), EC 2.1.1.86
   5-Methyl-H4MPT [cytosol] + CoM [cytosol] + 2 Na+ [cytosol] <=> Methyl CoM [cytosol] + H4MPT [cytosol] + 2 Na+ [extracellular]
   Genes: MMP1560 and MMP1561 and MMP1562 and MMP1563 and MMP1564 and MMP1565 and MMP1566 and MMP1567

5. 2-(Methylthio)ethanesulfonate:N-(7-thioheptanoyl)-3-O- (rxn03127[c0]), EC 2.8.4.1
   Methyl CoM + HTP <=> CoM-S-S-CoB + Methane  (cytosol)
   Genes: MMP1555 and MMP1556 and MMP1557 and MMP1558 and MMP1559

6. HdrABC
   Oxidizedferredoxin + CoM-S-S-CoB + 2 H2 <=> 2 H+ + Reducedferredoxin + CoM + HTP  (cytosol)
   Genes: ((MMP0825 and MMP0821 and MMP0822 and MMP0823 and MMP0824) or (MMP1697 and MMP1692 and MMP1693 and MMP1694 and MMP1695 and MMP1696)) and ((MMP1053 and MMP1054) or (MMP1155 and MMP1154))

7. Formate-utilizing heterodisulfide reductase (Hdr_formate)
   2 Formate + Oxidizedferredoxin + CoM-S-S-CoB <=> 2 CO2 + Reducedferredoxin + CoM + HTP  (cytosol)
   Genes: ((MMP0825 or MMP1697) and ((MMP1053 and MMP1054) or (MMP1155 and MMP1154))) and ((MMP0138 and MMP0139) or (MMP1297 and MMP1298)) and (MMP1696 or MMP0821)

8. ATP synthase:Sodium utilizing (ATPS), EC 3.6.1.15, 3.6.1.3, 3.6.1.5
   H+ [cytosol] + Phosphate [cytosol] + ADP [cytosol] + 4 Na+ [extracellular] <=> H2O [cytosol] + ATP [cytosol] + 4 Na+ [cytosol]
   Genes: MMP1038 and MMP1039 and MMP1040 and MMP1041 and MMP1042 and MMP1043 and MMP1044 and MMP1045 and MMP1046

9. Hydrogen:(acceptor) oxidoreductase (rxn06299[c0]), EC 1.12.98.1
   H2 + Coenzyme F420 <=> Reduced coenzyme F420  (cytosol)
   Genes: (MMP1382 and MMP1383 and MMP1384 and MMP1385) or (MMP0817 and MMP0818 and MMP0819 and MMP0820)

10. 5,10-Methylenetetrahydromethanopterin:coenzyme-F420 oxidoreductase (rxn03085[c0]), EC 1.5.99.11
   Reduced coenzyme F420 + 5,10-Methylenetetrahydromethanopterin <=> 5-Methyl-H4MPT + Coenzyme F420  (cytosol)
   Genes: MMP0058

11. 5,10-Methylenetetrahydromethanopterin:coenzyme-F420 oxidoreductase (rxn03079[c0]), EC 1.5.99.9
   H+ + Coenzyme F420 + 5,10-Methylenetetrahydromethanopterin <=> Reduced coenzyme F420 + 5,10-Methenyltetrahydromethanopterin  (cytosol)
   Genes: MMP0372

12. Formate dehydrogenase (Fdh)
   H+ + Formate + Coenzyme F420 <=> CO2 + Reduced coenzyme F420  (cytosol)
   Genes: (MMP0138 and MMP0139) or (MMP1297 and MMP1298)

13. 5,10-Methenyltetrahydromethanopterin 10-hydrolase (decyclizing) (rxn02480[c0]), EC 3.5.4.27
   H2O + 5,10-Methenyltetrahydromethanopterin <=> H+ + 5-Formyl-H4MPT  (cytosol)
   Genes: MMP1191

14. Hydrogen:5,10-methenyltetrahydromethanopterin oxidoreductase (rxn06696[c0]), EC 1.12.98.2
   H2 + 5,10-Methenyltetrahydromethanopterin <=> H+ + 5,10-Methylenetetrahydromethanopterin  (cytosol)
   Genes: MMP0127